A KEGG ortholog group

Pathways
* Lysosome (map04142)

This ortholog is di-N-acetylchitobiase.
KEGG ortholog K12310
Symbol: CTBS
EC: 3.2.1.-

Genes in model organisms
* Homo sapiens (human): CTBS
* Mus musculus (house mouse): Ctbs
* Rattus norvegicus (rat): Ctbs
* Danio rerio (zebrafish): ctbs

Cross-references
* CAZy: GH18

References
* Fisher KJ and Aronson NN Jr. Cloning and expression of the cDNA sequence encoding the lysosomal glycosidase di-N-acetylchitobiase. J Biol Chem 267:19607-16 (1992) PMID:1527079
* Aronson NN and Halloran BA. Optimum substrate size and specific anomer requirements for the reducing-end glycoside hydrolase di-N-acetylchitobiase. Biosci Biotechnol Biochem 70:1537-41 (2006) doi:10.1271/bbb.60183
